A KEGG ortholog group

Reactions catalysed:
- (+)-Borneol + NAD+ <=> (+)-Camphor + NADH + H+ (R02944)

Pathways:
- Monoterpenoid biosynthesis (map00902)
- Biosynthesis of secondary metabolites (map01110)

Name of this ortholog: (+)-borneol dehydrogenase
KEGG ortholog K29065
Symbol: BDH
EC: 1.1.1.198
